3 Na(+)(out) + phosphate(out) = 3 Na(+)(in) + phosphate(in)
Rhea reaction RHEA:71255

Left side:
- 3 x Na(+) [sodium(1+)] (outside): CHEBI:29101; formula Na, charge 1; SMILES [Na+]
- phosphate [hydrogenphosphate] (outside): CHEBI:43474; formula HO4P, charge -2; SMILES O=P([O-])([O-])O
Right side:
- 3 x Na(+) [sodium(1+)] (inside): CHEBI:29101; formula Na, charge 1; SMILES [Na+]
- phosphate [hydrogenphosphate] (inside): CHEBI:43474; formula HO4P, charge -2; SMILES O=P([O-])([O-])O
Reaction SMILES (left to right): [Na+].[Na+].[Na+].O=P([O-])([O-])O>>[Na+].[Na+].[Na+].O=P([O-])([O-])O
Status: approved, transport across a membrane, chemically balanced.
Gene Ontology function: GO:0005436 sodium:phosphate symporter activity
Cross-references: Reactome R-HSA-427656.5

Enzymes curated in Swiss-Prot (35 proteins, 10 organisms):
- Bos taurus (Bovine): SLC17A7, Vesicular glutamate transporter 1 (A4FV52; by similarity); SLC17A6, Vesicular glutamate transporter 2 (A6QLI1; by similarity); SLC34A2, Sodium-dependent phosphate transport protein 2B (Q27960; physiological direction left-to-right; experimental; PMID:1915351, PMID:7737195); SLC17A2, Sodium-dependent phosphate transport protein 3 (Q32LF0; by similarity)
- Homo sapiens (Human): SLC17A2, Sodium-dependent phosphate transport protein 3 (O00624; by similarity); SLC34A2, Sodium-dependent phosphate transport protein 2B (O95436; physiological direction left-to-right; experimental; PMID:10329428); SLC34A1, Sodium-dependent phosphate transport protein 2A (Q06495; physiological direction left-to-right; experimental; PMID:12324554, PMID:20335586, PMID:26047794, PMID:8327470); SLC17A1, Sodium-dependent phosphate transport protein 1 (Q14916; experimental; PMID:7826357); SLC17A8, Vesicular glutamate transporter 3 (Q8NDX2; curator inference; PMID:33440152); SLC17A7, Vesicular glutamate transporter 1 (Q9P2U7; by similarity); SLC17A6, Vesicular glutamate transporter 2 (Q9P2U8; curator inference; PMID:33440152); SLC17A4, Probable small intestine urate exporter (Q9Y2C5; experimental; PMID:22460716)
- Mus musculus (Mouse): Slc17a7, Vesicular glutamate transporter 1 (Q3TXX4; experimental; PMID:29642010, PMID:33440152); Slc17a4, Probable small intestine urate exporter (Q5NCM1; by similarity); Slc17a2, Sodium-dependent phosphate transport protein 3 (Q5SZA1; experimental; PMID:25972451); Slc34a1, Sodium-dependent phosphate transport protein 2A (Q60825; physiological direction left-to-right; experimental; PMID:7478940, PMID:8070635); Slc17a1, Sodium-dependent phosphate transport protein 1 (Q61983; by similarity); Slc17a8, Vesicular glutamate transporter 3 (Q8BFU8; by similarity); Slc17a6, Vesicular glutamate transporter 2 (Q8BLE7; experimental; PMID:33440152); Slc34a2, Sodium-dependent phosphate transport protein 2B (Q9DBP0; physiological direction left-to-right; experimental; PMID:15701623, PMID:15701624, PMID:9826740)
- Oryctolagus cuniculus (Rabbit): SLC34A1, Sodium-dependent phosphate transport protein 2A (Q28620; physiological direction left-to-right; experimental; PMID:7733319); SLC17A1, Sodium-dependent phosphate transport protein 1 (Q28722; by similarity)
- Rattus norvegicus (Rat): Slc34a1, Sodium-dependent phosphate transport protein 2A (Q06496; physiological direction left-to-right; experimental; PMID:10198426, PMID:10370077, PMID:10926678, PMID:8327470, PMID:9058191); Slc17a7, Vesicular glutamate transporter 1 (Q62634; experimental; PMID:29642010, PMID:33440152); Slc17a1, Sodium-dependent phosphate transport protein 1 (Q62795; by similarity); Slc17a8, Vesicular glutamate transporter 3 (Q7TSF2; by similarity); Slc17a6, Vesicular glutamate transporter 2 (Q9JI12; experimental; PMID:17046815, PMID:29642010); Slc34a2, Sodium-dependent phosphate transport protein 2B (Q9JJ09; physiological direction left-to-right; experimental; PMID:12893629)
- Danio rerio (Zebrafish) (Brachydanio rerio): slc17a8, Vesicular glutamate transporter 3 (Q1L8X9; by similarity); slc17a6a, Vesicular glutamate transporter 2.2 (Q5W8I7; by similarity); slc17a6b, Vesicular glutamate transporter 2.1 (Q5W8I8; by similarity)
- Ovis aries (Sheep): SLC34A1, Sodium-dependent phosphate transport protein 2A (O97704; physiological direction left-to-right; by similarity)
- Pongo abelii (Sumatran orangutan) (Pongo pygmaeus abelii): SLC34A2, Sodium-dependent phosphate transport protein 2B (Q5REV9; physiological direction left-to-right; by similarity)
- Xenopus laevis (African clawed frog): slc17a7, Vesicular glutamate transporter 1 (Q6INC8; by similarity)
- Xenopus tropicalis (Western clawed frog) (Silurana tropicalis): slc17a7, Vesicular glutamate transporter 1 (Q05B21; by similarity)

Literature: PMID:7826357, PMID:20566650, PMID:29642010, PMID:33440152, PMID:15613617, PMID:17046815
